GPX5 (Homo sapiens): relations recorded in Comparative Toxicogenomics Database

GPX5 is affected by (S)-naringenin [PMID 24561720]; 4,4'-sulfonyldiphenol [PMID 31601247]; Thioctic Acid [PMID 23649336]; benzo[a]pyrene [PMID 27901495]; cadmium atom [PMID 24376830]; carbaryl [PMID 27829164]; nitrogen dioxide [PMID 27206323]; paraquat [PMID 22996356, 24561720]; quercetin [PMID 22996356]; sodium arsenite [PMID 28589171]; valproic acid [PMID 29154799].